MNXR118897: reaction in the MetaNetX namespace

Reaction: (2S)-7-methylcarthamidin + an oxidized flavin + H2O = (2S)-sakuranetin + a reduced flavin + O2
Not balanced or not checked.
Compounds:
- (2S)-7-methylcarthamidin (MNXM148984; chebi:192815), C16H14O6, charge 0, SMILES COC1=C(O)C(O)=C2C(=O)C[C@@H](C3=CC=C(O)C=C3)OC2=C1
- an oxidized flavin (MNXM729100; chebi:60531), C12H8N4O2*, charge -1, SMILES [*]N1C2=CC(C)=C(C)C=C2N=C2C(=O)[N-]C(=O)N=C21
- H2O (WATER; mnx:WATER), H2O, charge 0, SMILES [H]O[H]
- (2S)-sakuranetin (MNXM4915; chebi:28927), C16H14O5, charge 0, SMILES COC1=CC(O)=C2C(=O)C[C@@H](C3=CC=C(O)C=C3)OC2=C1
- a reduced flavin (MNXM728238; chebi:62787), C12H11N4O2*, charge 0, SMILES [*]N1C2=CC(C)=C(C)C=C2NC2=C1NC(=O)NC2=O
- O2 (MNXM735438; chebi:15379), O2, charge 0, SMILES O=O
EC numbers: 1.14.14

The same reaction in each source database:
- MetaCyc RXN-14754: (2S)-sakuranetin + dioxygen + a reduced [NADPH-hemoprotein reductase] => carthamidin-7-methyl ether + H2O + an oxidized [NADPH-hemoprotein reductase]
